The Quinol-Triphenylphosphonium Electron Carrier (QTEC) Family (TC 2.B.37)
============================================================

Transporter Classification Database family. Class 2: Electrochemical Potential-driven Transporters; subclass 2.B: Nonribosomally synthesized porters.

The Quinol-Triphenylphosphonium Electron Carrier (QTEC) Family Many mitochondria-targeted antioxidants (MTAs) that comprise a quinol moiety covalently attached through an aliphatic carbon chain to the lipophilic triphenylphosphonium cation are used for evaluating the role of mitochondria in pathological processes involving oxidative stress. MTAs can carry electrons across biological membranes and thereby mediate transmembrane redox processes. Rokitskaya et al. 2016 assessed this by measuring the rate of ferricyanide reduction inside liposomes by external ascorbate. MTAs containing ubiquinone (MitoQ series) or plastoquinone (SkQ series) carry electrons through lipid membranes, with the rate being inversely proportional to the length of the hydrocarbon linker group. This process is stimulated by the hydrophobic anion tetraphenylborate , suggesting that permeation of cationic MTA through the membrane is the rate-limiting step. The rate of MTA-induced electron transfer was insensitive to nigericin, in contrast to electron transfer mediated by neutral quinone derivatives. Thus, MTAs can be utilized to transfer electrons across lipid membranes (Rokitskaya et al. 2016).